Pathway figure: Metabolic strategies employed by plants in response to partial or total darkening of the plant
Paper: Darkened Leaves Use Different Metabolic Strategies for Senescence and Survival. Simon R. Law, et al. Plant Physiol. 2018 May;177(1):132-150. PMC5933110, F6

Caption: Model summarizing the different metabolic strategies employed by plants in response to partial or total darkening of the plant. The size and line weigh of the fonts and arrows are proportional to their implication in these metabolic processes. The large arrow behind the leaf in DP conditions depicts the conserved metabolic strategy maintained between 3 and 6 d of darkening. AAA, Aromatic amino acids; Citr, citrate; OAA, oxaloacetate; PPP, pentose phosphate pathway; Shik/Chor, shikimate/chorismate; TCA, tricarboxylic acid cycle.
